Pathway: thiamine diphosphate biosynthesis
Organism: Haloarcula marismortui (strain ATCC 43049 / DSM 3752 / JCM 8966 / VKM B-1809) (Halobacterium marismortui)

Class: Cofactor biosynthesis

Member: Thiamine thiazole synthase, gene thi4 (rrnAC1782), UniProt Q3V7Z9, EC 2.4.2.60
  [ADP-thiazole synthase]-L-cysteine + glycine + NAD(+) = [ADP-thiazole synthase]-dehydroalanine + ADP-5-ethyl-4-methylthiazole-2-carboxylate + nicotinamide + 3 H2O + 2 H(+) [RHEA:55708]
  Cofactors: Fe(2+)
  Function: Involved in biosynthesis of the thiamine precursor thiazole. Catalyzes the conversion of NAD and glycine to adenosine diphosphate 5-(2-hydroxyethyl)-4-methylthiazole-2-carboxylic acid (ADT), an adenylated thiazole intermediate. The reaction includes an iron-dependent sulfide transfer from a conserved cysteine residue of the protein to a thiazole intermediate. The enzyme can only undergo a single turnover, which suggests it is a suicide enzyme.
  Evidence for the pathway: by sequence model
Member: Phosphomethylpyrimidine synthase, gene thiC (rrnAC1182), UniProt Q5V2X0, EC 4.1.99.17
  5-amino-1-(5-phospho-beta-D-ribosyl)imidazole + S-adenosyl-L-methionine = 4-amino-2-methyl-5-(phosphooxymethyl)pyrimidine + CO + 5'-deoxyadenosine + formate + L-methionine + 3 H(+) [RHEA:24840]
  Cofactors: [4Fe-4S] cluster
  Evidence for the pathway: by sequence model

Sub-pathway: thiamine phosphate from 4-amino-2-methyl-5-diphosphomethylpyrimidine and 4-methyl-5-(2-phosphoethyl)-thiazole
Step 1 of 1: Thiamine-phosphate synthase, gene thiE (rrnAC2143), UniProt Q5V0G6, EC 2.5.1.3
  2-[(2R,5Z)-2-carboxy-4-methylthiazol-5(2H)-ylidene]ethyl phosphate + 4-amino-2-methyl-5-(diphosphooxymethyl)pyrimidine + 2 H(+) = thiamine phosphate + CO2 + diphosphate [RHEA:47844]
  2-(2-carboxy-4-methylthiazol-5-yl)ethyl phosphate + 4-amino-2-methyl-5-(diphosphooxymethyl)pyrimidine + 2 H(+) = thiamine phosphate + CO2 + diphosphate [RHEA:47848]
  4-methyl-5-(2-phosphooxyethyl)-thiazole + 4-amino-2-methyl-5-(diphosphooxymethyl)pyrimidine + H(+) = thiamine phosphate + diphosphate [RHEA:22328]
  Cofactors: Mg(2+)
  Function: Condenses 4-methyl-5-(beta-hydroxyethyl)thiazole monophosphate (THZ-P) and 2-methyl-4-amino-5-hydroxymethyl pyrimidine pyrophosphate (HMP-PP) to form thiamine monophosphate (TMP).
  Evidence for the pathway: by sequence model
